TFDP1 (transcription factor Dp-1)
Signalling relations curated in SPIKE. Organism: Homo sapiens.

- Member of: pRB*/E2F1/DP1*/SWI/SNF/HDAC1 (complex); E2F1/DP1* (complex); E2F1/DP1*/PCAF (complex); E2F1-DP1 (complex); Rb:E2F1 (complex); Rb:E2F4:DP-1 (complex); Rb:E2F2:DP-1 (complex)
- Upstream: MYC activates (+) TFDP1 by transcription regulation [Schuhmacher 2001, PMID 11139609]
- Interacts with: E2F6 (IP) [PMID 16189514]; E2F2 (IP) [PMID 16189514]; BAG6 (IP) [PMID 16713569]; TP53 (IP) [PMID 16713569]; ARID3A [PMID 9780002]